Curated chemical-gene interactions, Comparative Toxicogenomics Database
Organism: Mus musculus

The compound results in decreased expression of protein:
- mt-Co2, Ndufb8 (PMID 37659625)

Effects on cell and tissue processes:
- the compound results in decreased cellular respiration, in Myoblasts, Cell Line (PMID 37659625)
- the compound results in decreased cytochrome-c oxidase activity, in Quadriceps Muscle, Mitochondria (PMID 37659625)
- the compound results in decreased cytochrome-c oxidase activity, in Myoblasts, Cell Line, Mitochondria (PMID 37659625)
- [the compound results in decreased cytochrome-c oxidase activity] which results in decreased expression of COX2 protein, in Myoblasts, Cell Line, Mitochondria (PMID 37659625)
- the compound results in increased detection of oxidative stress, in Quadriceps Muscle (PMID 37659625)
- the compound results in increased detection of oxidative stress, in Myoblasts, Cell Line (PMID 37659625)
- [the compound results in increased detection of oxidative stress] which results in decreased abundance of Glutathione, in Quadriceps Muscle (PMID 37659625)
- [the compound results in increased detection of oxidative stress] which results in increased abundance of Hydrogen Peroxide, in Quadriceps Muscle, Mitochondria (PMID 37659625)
- [the compound results in increased detection of oxidative stress] which results in increased abundance of Malondialdehyde, in Quadriceps Muscle (PMID 37659625)
- [the compound results in increased detection of oxidative stress] which results in increased abundance of Reactive Oxygen Species, in Myoblasts, Cell Line, Mitochondria (PMID 37659625)
- the compound affects lactate metabolic process, in Serum (PMID 37659625)
- [the compound affects lactate metabolic process] which results in increased abundance of Lactic Acid, in Serum (PMID 37659625)
- the compound results in increased mitochondrial DNA replication, in Myoblasts, Cell Line (PMID 37659625)
- the compound results in decreased NADH dehydrogenase (ubiquinone) activity, in Quadriceps Muscle, Mitochondria (PMID 37659625)
- the compound results in decreased NADH dehydrogenase (ubiquinone) activity, in Myoblasts, Cell Line, Mitochondria (PMID 37659625)
- the compound affects reactive oxygen species metabolic process, in Myoblasts, Cell Line (PMID 37659625)
- [the compound affects reactive oxygen species metabolic process] which results in increased abundance of Reactive Oxygen Species, in Myoblasts, Cell Line, Mitochondria (PMID 37659625)
- the compound results in decreased succinate dehydrogenase (ubiquinone) activity, in Quadriceps Muscle, Mitochondria (PMID 37659625)
- the compound results in decreased succinate dehydrogenase (ubiquinone) activity, in Myoblasts, Cell Line, Mitochondria (PMID 37659625)
- [the compound results in decreased succinate dehydrogenase (ubiquinone) activity] which results in decreased expression of NDUFB8 protein, in Myoblasts, Cell Line, Mitochondria (PMID 37659625)

Compound: Telbivudine (MeSH D000077712)
